Xrn2: innate immunity interactions
Curated in InnateDB. Organism: Mus musculus.

Complex of 291 interactors (physical association; G3bp1 rna, Mug1 rna, Sepsecs rna, Kif24 rna, Rtn3 rna, Tmem210 rna, Bpifb5 rna, Bcas1 rna, Mamld1 rna, 4933411K16Rik rna, Mfge8 rna, Tead3 rna, Cope rna, P4htm rna, Dnttip1 rna, Rab11fip2 rna, Dnajc10 rna, Src rna, Fbxo28 rna, Fstl4 rna, Mrpl15 rna, Zc3h10 rna, Mob3b rna, Mt4 rna, Bdkrb1 rna, Hmox1 rna, 6030452D12Rik rna, Ubr3 rna, Ikbke rna, Ctnna1 rna, Dcaf7 rna, Kndc1 rna, Camk1g rna, Dcaf5 rna, Hira rna, Ranbp2 rna, Kpnb1 rna, Mink1 rna, BC025446 rna, 1700019G17Rik rna, Ddx17 rna, Taar9 rna, Pgf rna, Mapk8ip2 rna, Rps2 rna, Slc25a4 rna, Chid1 rna, Slc25a1 rna, Pycrl rna, Tmprss3 rna, Gm6460 rna, Draxin rna, Tnxb rna, Fus rna, Rangap1 rna, Stk17b rna, Gtpbp6 rna, Fgfr4 rna, Miox rna, 2310061C15Rik rna, Tnrc6c rna, Nlrc5 rna, Epn1 rna, Dlst rna, Neu1 rna, Asb13 rna, Rere rna, Luc7l2 rna, Srsf1 rna, Ccnc rna, Ebf4 rna, Chd4 rna, Mknk2 rna, Hadh rna, Scarf2 rna, 2310036O22Rik rna, Acsf2 rna, Cxcr4 rna, Ddi2 rna, Mtch2 rna, Zfp692 rna, Ifngr2 rna, March6 rna, Rundc3a rna, Snhg3 rna, Kpna2 rna, Sox15 rna, BC005537 rna, Hdac10 rna, Pcsk7 rna, Npm3 rna, Pfkl rna, Gabarap rna, Serpina10 rna, Ddx51 rna, Sdk2 rna, Csnk1g2 rna, Pi4ka rna, Rnf115 rna, Sumo3 rna, Gnpat rna, Masp2 rna, Tbrg4 rna, Vamp2 rna, Sdf2l1 rna, Alg9 rna, Cth rna, Parvg rna, Tssk5 rna, Sh3rf1 rna, Zranb2 rna, Sec24c rna, Recql5 rna, Psmd6 rna, Parl rna, Rsl24d1 rna, Rnf5 rna, Mdn1 rna, Rab4b rna, Rexo1 rna, Thumpd3 rna, Atp13a2 rna, Pou2af1 rna, Timm23 rna, Chd3 rna, Tmbim6 rna, Ifrd2 rna, Srsf5 rna, Gnas rna, Smg5 rna, Hnrnpab rna, Mal rna, Pex19 rna, Srpr rna, Rnf4 rna, Olfr1163 rna, Traf2 rna, Bap1 rna, Aspa rna, Shisa5 rna, Acaca rna, Ddx50 rna, Olfr684 rna, Rbx1 rna, Coq6 rna, Dtnb rna, Eif4g1 rna, Morc2a rna, Opn5 rna, Anapc2 rna, Lrrc33 rna, Rabggtb rna, Pdia6 rna, Tcf3 rna, Glt8d1 rna, Wdr61 rna, Inhbb rna, Adnp2 rna, Ilf3 rna, Ubp1 rna, Ranbp3 rna, R3hdm1 rna, Mcm7 rna, Xrn2 rna, Hiat1 rna, Mcm4 rna, Pa2g4 rna, P2rx4 rna, Dand5 rna, Slc29a1 rna, Elovl1 rna, Ccna2 rna, Rbm38 rna, Dtymk rna, Appbp2 rna, ORF61 rna, Mef2d rna, Mkrn1 rna, Tkt rna, Ddx49 rna, Dgkz rna, Amy1 rna, Nat10 rna, Ankzf1 rna, Cabin1 rna, Ptp4a2 rna, Lactb2 rna, Pml rna, Imp3 rna, Polr2d rna, Bst2 rna, Emd rna, 2010204K13Rik rna, D4Wsu53e rna, Lrrc71 rna, Rcl1 rna, Arhgap23 rna, Ahcy rna, Bhlhe40 rna, Cyb5r1 rna, Bag3 rna, Ivns1abp rna, Lphn1 rna, Ak2 rna, Spcs3 rna, Tug1 rna, Nedd8 rna, B4galt1 rna, Pitpnm2 rna, 2410001C21Rik rna, Actc1 rna, Rasal1 rna, Rnf123 rna, TDPOZ1 rna, 1300001I01Rik rna, Xrcc6bp1 rna, Rer1 rna, Cyb5b rna, Pcnp rna, Stmn1 rna, Nup62 rna, Gna11 rna, Ncapd2 rna, Dpp7 rna, Vipas39 rna, Arfgap1 rna, Cd72 rna, Mll2 rna, Klhdc2 rna, Mll3 rna, Rmnd1 rna, 2810008D09Rik rna, Wdr77 rna, Slc35c2 rna, Tlk2 rna, Pdcd6 rna, Irf3 rna, Rgl2 rna, Rrnad1 rna, Clk1 rna, BC005624 rna, Zcchc17 rna, Fermt3 rna, Dync1li1 rna, Ing4 rna, Ace rna, Mettl22 rna, Tef rna, Dnaja3 rna, Pafah1b3 rna, Pdcd11 rna, Atp2a1 rna, Sall1 rna, Ctsa rna, Atg4d rna, Rbm6 rna, Slc25a12 rna, Psmb7 rna, Dctn2 rna, Ino80 rna, Chtop rna, Fbxl3 rna, Bmi1 rna, Csnk1d rna, Arl1 rna, Clcn4-2 rna, Tuba3a rna, Oxct1 rna, Trim25 rna, Tbc1d23 rna, Pnp rna, Mbtd1 rna, Trim11 rna, Akt3 rna, Kif1c rna, Prpsap1 rna, Smap2 rna, Larp1 rna, Olfr456 rna, Supt4h1 rna, Spata2 rna, Uhrf1bp1l rna, Sae1 rna). rna immunoprecipitation, B cell, spleen, PMID 23553835